Deregulation of signalling in genetic conditions affecting the lysosomal metabolism of cholesterol and galactosyl-sphingolipids
Deregulation of signalling in genetic conditions affecting the lysosomal metabolism of cholesterol and galactosyl-sphingolipids. S. Gowrishankar, et al. Neurobiol Dis. ;146:105142-105142. PMC8862610, F6

Models of signalling disruption in lipidoses. A) Under physiological conditions, cholesterol and glycosphingolipids tend to coalesce in more rigid lipid raft domains, which provide platforms where multiple components participating in signalling may interact with optimal efficiency. B) In lipidoses, the abnormal accumulation of glycosphingolipids or cholesterol in lipid rafts alter the fluidity and lateral mobility of raft-associated components, reducing or blocking the transduction of cell signalling. In this example, even though all components participating in the IGF pathway are essentially not altered, deformation of the raft interferes with their proper interaction, blocking downstream activation of AKT. C) A complementary model to explain dysfunctional signalling in lipidoses involves the shedding or vesiculation of membranes leading to the loss of key components and blockage of the signal.
